MNXR116951: RXN-11447.c

Reaction: benzoyl-CoA (MNXM1363941) + 4-hydroxybutylglucosinolate (MNXM8144) = 4-benzoyloxybutylglucosinolate (MNXM1368200) + CoA (MNXM727276)
Mass and charge balanced.
Compounds:
- benzoyl-CoA (MNXM1363941; chebi:57369), C28H36N7O17P3S, charge -4, SMILES CC(C)(COP(=O)([O-])OP(=O)([O-])OC[C@H]1O[C@@H](N2C=NC3=C2N=CN=C3N)[C@H](O)[C@@H]1OP(=O)([O-])[O-])[C@@H](O)C(=O)NCCC(=O)NCCSC(=O)C1=CC=CC=C1
- 4-hydroxybutylglucosinolate (MNXM8144; metacycM:CPDQT-274), C11H20NO10S2, charge -1, SMILES O=S(=O)([O-])O/N=C(/CCCCO)S[C@@H]1O[C@H](CO)[C@@H](O)[C@H](O)[C@H]1O
- 4-benzoyloxybutylglucosinolate (MNXM1368200; metacycM:CPD-12420), C18H24NO11S2, charge -1, SMILES O=C(OCCCC/C(=N/OS(=O)(=O)[O-])S[C@@H]1O[C@H](CO)[C@@H](O)[C@H](O)[C@H]1O)C1=CC=CC=C1
- CoA (MNXM727276; chebi:57287), C21H32N7O16P3S, charge -4, SMILES CC(C)(COP(=O)([O-])OP(=O)([O-])OC[C@H]1O[C@@H](N2C=NC3=C2N=CN=C3N)[C@H](O)[C@@H]1OP(=O)([O-])[O-])[C@@H](O)C(=O)NCCC(=O)NCCS

The same reaction in each source database:
- MetaCyc RXN-11447: 4-hydroxybutylglucosinolate + benzoyl-CoA => 4-benzoyloxybutylglucosinolate + coenzyme A
- ModelSEED rxn21837 (RXN-11447.c): Benzoyl-CoA + 4-hydroxybutylglucosinolate = CoA + 4-benzoyloxybutylglucosinolate
